The innate immune induction pathway through RLR activation
Hepatitis C Virus Evasion from RIG-I-Dependent Hepatic Innate Immunity. Helene Minyi Liu, et al. Gastroenterol Res Pract. 2010;2010:548390. PMC3026989, Figure 1

(a) The innate immune induction pathway through RLR activation. HCV 5′ppp RNA with poly-U/UC motif is shown as the RIG-I ligand RNA; 5′ppp dsRNA is depicted beneath MDA5 and could serve as either RIG-I or MDA5 ligand RNA. The site of NS3/4A targeting of IPS-1 within the RLR pathway during HCV infection is indicated by the arrow, and the resulting signaling blockade is indicated by the broken line. (b) The RLR family members. CARD, helicase, and C-terminal domains, including the repressor domain (RD), are indicated. Numbers refer to amino acid (aa) length.

Possible Homo sapiens genes, matched automatically to the figure's text: IRF7, IRF3, IFNB1
